MNXR174133: fucosylgalactoside 3-alpha-galactosyltransferase

Reaction: UDP + a B antigen = UDP-alpha-D-galactose + GLYCOPROTEIN-ETCETERA-GALACTOSE
Not balanced or not checked.
Compounds:
- UDP (MNXM1102128; chebi:58223), C9H11N2O12P2, charge -3, SMILES O=C1C=CN([C@@H]2O[C@H](COP(=O)([O-])OP(=O)([O-])[O-])[C@@H](O)[C@H]2O)C(=O)N1
- a B antigen (MNXM164448; metacycM:B-antigen), C18H31O15*, charge 0, SMILES [*]O[C@@H]1O[C@H](CO)[C@H](O)[C@H](O[C@H]2O[C@H](CO)[C@H](O)[C@H](O)[C@H]2O)[C@H]1O[C@H]1O[C@@H](C)[C@@H](O)[C@H](O)[C@@H]1O
- UDP-alpha-D-galactose (MNXM1104754; chebi:66914), C15H22N2O17P2, charge -2, SMILES O=C1C=CN([C@@H]2O[C@H](COP(=O)([O-])OP(=O)([O-])O[C@H]3O[C@H](CO)[C@H](O)[C@H](O)[C@H]3O)[C@@H](O)[C@H]2O)C(=O)N1
- GLYCOPROTEIN-ETCETERA-GALACTOSE (MNXM526025; seedM:cpd27125), C12H21O10*, charge 0, SMILES [*]O[C@@H]1O[C@H](CO)[C@H](O)[C@H](O)[C@H]1O[C@@H]1O[C@@H](C)[C@@H](O)[C@@H](O)[C@@H]1O
EC numbers: 2.4.1.37 (fucosylgalactoside 3-alpha-galactosyltransferase)

The same reaction in each source database:
- ModelSEED rxn17593 (fucosylgalactoside 3-alpha-galactosyltransferase; 2.4.1.37-RXN.c; UDP-galactose:O-alpha-L-fucosyl(1->2)D-galactose alpha-D-galactosyltransferase; UDP-galactose:alpha-L-fucosyl-(1->2)-D-galactoside 3-alpha-D-galactosyltransferase; UDP-galactose:alpha-L-fucosyl-1,2-D-galactoside 3-alpha-D-galactosyltransferase; UDPgalactose:glycoprotein-alpha-L-fucosyl-(1,2)-D-galactose 3-alpha-D-galactosyltransferase; [blood group substance] alpha-galactosyltransferase; blood-group substance B-dependent galactosyltransferase; glycoprotein-fucosylgalactoside alpha-galactosyltransferase; histo-blood group B transferase; histo-blood substance B-dependent galactosyltransferase): UDP-galactose + GLYCOPROTEIN-ETCETERA-GALACTOSE = UDP + Galactosyl-fucosyl-galactosyl-R
